Reaction: Tuberculosinol + diphosphate = Tuberculosinyl diphosphate + H2O
Not balanced or not checked.
Compounds:
- Tuberculosinol (MNXM1094243; biggM:tbsinol)
- diphosphate (MNXM11; chebi:33019), HO7P2, charge -3, SMILES [H]OP(=O)([O-])OP(=O)([O-])[O-]
- Tuberculosinyl diphosphate (MNXM1094244; biggM:tbsinyldp)
- H2O (WATER; mnx:WATER), H2O, charge 0, SMILES [H]O[H]

The same reaction in each source database:
- BiGG: Diphosphate + Tuberculosinol = H2O H2O + Tuberculosinyl diphosphate

Names: Tuberculosinyl diphosphate diphosphohydrolase (tuberculosinol forming)

Source identifiers: BiGG TBSNLS1
MetaNetX MNXR162908
